EC 1.1.1.320: benzil reductase [(S)-benzoin forming]

Class: Oxidoreductases (EC 1.-.-.-) > Acting on the CH-OH group of donors (EC 1.1.-.-) > With NAD(+) or NADP(+) as acceptor (EC 1.1.1.-)
Reaction catalysed:
- (S)-benzoin + NADP(+) = benzil + NADPH + H(+)
Rhea reactions: (S)-benzoin + NADP(+) = benzil + NADPH + H(+) (RHEA:25968); 2-hydroxy-1-phenyl-1-propanone + NADP(+) = 1-phenyl-1,2-propanedione + NADPH + H(+) (RHEA:31891)
Comments:
- The enzyme also reduces 1-phenylpropane-1,2-dione.
- The enzyme from Bacillus cereus in addition reduces 1,4-naphthoquinone and 1-(4-methylphenyl)-2-phenylethane-1,2-dione with high efficiency.
- Formerly EC 1.1.1.n7.

Swiss-Prot proteins (5 in 4 organisms):
- Bacillus cereus: yueD (Q8RJB2)
- Bacillus subtilis (strain 168): yueD (O32099)
- Meriones unguiculatus (Mongolian jird) (Gerbillus unguiculatus): SPR (Q8R536)
- Saccharomyces cerevisiae (strain ATCC 204508 / S288c) (Baker's yeast): IRC24 (P40580), NRE1 (P40579)
